Reaction: 4alpha-methyl-5alpha-ergosta-8,14,24(28)-trien-3beta-ol + formate + 3 NADP(+) + 4 H2O = Obtusifoliol + 3 O2 + 3 NADPH
Not balanced or not checked.
Compounds:
- 4alpha-methyl-5alpha-ergosta-8,14,24(28)-trien-3beta-ol (MNXM2619; chebi:30109), C29H46O, charge 0, SMILES C=C(CC[C@@H](C)[C@H]1CC=C2C3=C(CC[C@@]21C)[C@@]1(C)CC[C@H](O)[C@@H](C)[C@@H]1CC3)C(C)C
- formate (MNXM39; chebi:15740), CHO2, charge -1, SMILES [H]C(=O)[O-]
- NADP(+) (MNXM5; chebi:58349), C21H25N7O17P3, charge -3, SMILES NC(=O)C1=CC=C[N+]([C@@H]2O[C@H](COP(=O)([O-])OP(=O)([O-])OC[C@H]3O[C@@H](N4C=NC5=C4N=CN=C5N)[C@H](OP(=O)([O-])[O-])[C@@H]3O)[C@@H](O)[C@H]2O)=C1
- H2O (WATER; mnx:WATER), H2O, charge 0, SMILES [H]O[H]
- Obtusifoliol (MNXM732528; biggM:obfool)
- O2 (MNXM735438; chebi:15379), O2, charge 0, SMILES O=O
- NADPH (MNXM738702; chebi:57783), C21H26N7O17P3, charge -4, SMILES NC(=O)C1=CN([C@@H]2O[C@H](COP(=O)([O-])OP(=O)([O-])OC[C@H]3O[C@@H](N4C=NC5=C4N=CN=C5N)[C@H](OP(=O)([O-])[O-])[C@@H]3O)[C@@H](O)[C@H]2O)C=CC1

The same reaction in each source database:
- BiGG: Formate + 4 H2O H2O + 3 Nicotinamide adenine dinucleotide phosphate + 4alpha-Methyl-5alpha-ergosta-8,14,24(28)-trien-3beta-ol = 2 H+ + 3 Nicotinamide adenine dinucleotide phosphate - reduced + 3 O2 O2 + Obtusifoliol

Names: Obtusifoliol,NADPH:oxygen oxidoreductase (14-methyl cleaving)
EC numbers: 1.14.13.70 (Transferred entry: 1.14.14.154)
Source identifiers: BiGG OBFOOLOR
MetaNetX MNXR145825
